Modified Fearson and Volgenstein Model
Predictive and Prognostic Factors in Colorectal Cancer: A Personalized Approach. Myutan Kulendran, et al. Cancers (Basel). 2011 Jun;3(2):1622-1638. PMC3757382, F1

The modified Fearson and Volgenstein Model. Colorectal cancer (CRC) progression can occur through either the chromosomal instability (CIN) or microsatellite instability (MSI) pathway. Early adenomatous changes are secondary to loss of APC. KRAS loss initiates the formation of larger adenomas in the CIN pathway followed by 18qLOH. Mutations in TP53 are a late change. Sporadic MSI tumors are commonly part of the serrated neoplasia pathway and BRAF mutations are more common finding.

Automatic matches of the figure's words to Homo sapiens gene names (unchecked): SMAD4, TP53, APC, KRAS, BRAF
